Straboviridae NAD--protein ADP-ribosyltransferase ModA
KEGG ortholog K26034
Symbol: modA
EC: 2.4.2.31

Functional classification
KEGG Orthology (KO) > Brite Hierarchies > Viral protein families > Viral proteins
Enzymes > 2. Transferases > 2.4  Glycosyltransferases > 2.4.2  Pentosyltransferases > 2.4.2.31  NAD+---protein-arginine ADP-ribosyltransferase
Viral proteins > dsDNA viruses (phages) > Escherichia phage

Cross-references
GO: 0106274

References
Tiemann B et al. ModA and ModB, two ADP-ribosyltransferases encoded by bacteriophage T4: catalytic properties and mutation analysis. J Bacteriol 186:7262-72 (2004) PMID:15489438
